Pathway figure: Oxysterols on Immune Cells and Related Diseases
Paper: Effects of Oxysterols on Immune Cells and Related Diseases. Fábio Alessandro de Freitas, et al. Cells. 2022 Apr;11(8):1251. PMC9031443, F3
Possible Homo sapiens genes, matched automatically to the figure's text: MTG1, NFKB1, RELA, RELB, REL, NFKB2, CREB1, CREB3, CREB5, CREB3L1, CREB3L2, CREB3L3, CREB3L4, CREM, ATF1, ATF2, GPR183, MAPK3, MAPK1, CRK, MAPK14, AIMP2, GRAP2, AHSA1, POLDIP2, MAPK11, MAPK12, MAPK13

Caption: Schematic pathway of EBI2 receptor activation in cells that express this receptor. 7α,25-dihydroxycholesterol, a ligand of EBI2 (Epstein–Barr-virus-induced molecule-2), activates the GTPases family and mitogen-activated protein kinases/extracellular signal-regulated kinase (ERK) and P38 to intracellular calcium flux. In the nucleus, GTPases stimulate the expression of SRE (Serum Response Element) and the expression of NFκB (nuclear factor kappa-light-chain-enhancer of activated B cells) (weak stimulation), and inhibit the expression of CREB (cAMP Response Element-Binding Protein), downregulating the production of cAMP (cyclic Adenosine Monophosphate) [,].
